A pathway in Bos taurus.

Interactions:
- SIRT1 -> PPARA
- SIRT1 -> PPARGC1A
- SIRT1 -> NR1H3
- SIRT1 -| SREBF1
- SIRT1 -> SIRT6
- SIRT6 -| SREBF1
- (bta-mir-33a (MIR33A), bta-mir-33b (MIR33B)) -| ABCA1
- (bta-mir-33a (MIR33A), bta-mir-33b (MIR33B)) -| SIRT6
- (bta-mir-33a (MIR33A), bta-mir-33b (MIR33B)) -| PRKAA1
- MTOR -> (SREBF1, SREBF2)
- (SREBF1, SREBF2) -> HMGCR (Transcription Factor)
- (SREBF1, SREBF2) -> HMGCS1 (Transcription Factor)
- (SREBF1, SREBF2) -> LDLR (Transcription Factor)
- (SREBF1, SREBF2) -> SCD
- (SREBF1, SREBF2) -> FASN
- (SREBF1, SREBF2) <-> MED15

Genes and proteins (18): SREBF1, PPARGC1A, FASN, SIRT6, HMGCR, SIRT1, MTOR, SCD, NR1H3, PPARA, MIR33A, MED15, SREBF2, MIR33B, HMGCS1, LDLR, ABCA1, PRKAA1

Pathway name: SREBF and miR33 in cholesterol and lipid homeostasis
Bos taurus pathway, WikiPathways WP3137
This pathway was inferred from Homo sapiens pathway WP2011 with a 100.0% conversion rate.
Classified as: homeostasis pathway

This pathway describes transcription factor-microRNA circuits governing cholesterol and lipid homeostasis. It is based on a seminar by Dr. Anders Näär.

References:
- Horie T et al. (2010) MicroRNA-33 encoded by an intron of sterol regulatory element-binding protein 2 (Srebp2) regulates HDL in vivo. Proc Natl Acad Sci U S A. PMID 20855588
- Walker AK et al. (2010) Conserved role of SIRT1 orthologs in fasting-dependent inhibition of the lipid/cholesterol regulator SREBP. Genes Dev. PMID 20595232
- Rodgers JT et al. (2007) Fasting-dependent glucose and lipid metabolic response through hepatic sirtuin 1. Proc Natl Acad Sci U S A. PMID 17646659
- Cunningham JT et al. (2007) mTOR controls mitochondrial oxidative function through a YY1-PGC-1alpha transcriptional complex. Nature. PMID 18046414
- Joseph T Rodgers et al. (2007) Receptor feasts on sugar and cholesterol. Nature Medicine. DOI 10.1038/nm0207-128
- Gerin I et al. (2010) Expression of miR-33 from an SREBP2 intron inhibits cholesterol export and fatty acid oxidation. J Biol Chem. PMID 20732877
- Yang F et al. (2006) An ARC/Mediator subunit required for SREBP control of cholesterol and lipid homeostasis. Nature. PMID 16799563
- Kim D et al. (2007) SIRT1 deacetylase protects against neurodegeneration in models for Alzheimer's disease and amyotrophic lateral sclerosis. EMBO J. PMID 17581637
- Gerhart-Hines Z et al. (2007) Metabolic control of muscle mitochondrial function and fatty acid oxidation through SIRT1/PGC-1alpha. EMBO J. PMID 17347648